hordatine biosynthesis

Organisms with evidence: Hordeum vulgare
Source: PlantCyc 17.0

Identifier: PWY-6448
Pathway class: Nitrogen-Containing Secondary Compound Biosynthesis
Expected taxonomic range: Hordeum
References: PMID 12582168

Summary:
Hordatines are antifungal compounds found to be highly abundant in young barley seedlings. The accumulation of hordatines reaches its maximum level within the first 3-6 days after seed germination [PMID 12582168]. Although hordatines seem to be confined to the genus Hordeum, structurally related compounds such as feruloylagmatine and 4-coumaroyl-3-hydroxyagmatine were found in wheat [PMID 10993146, 12843649]. Hordatines are directly derived from hydroxycinnamoylagmatines. The first step of hordatine biosynthesis is a condensation reaction of a hydroxycinnamoyl-CoA with agmatine. The enzyme catalyzing this reaction, agmatine coumaroyltransferase (ACT), has been purified from barley, and its cDNA cloned [PMID 12582168]. Among varies hydroxycinnamoyl-CoAs, in vitro assays of ACT indicated that the enzyme had the highest activity for coumaroyl-CoA. The oxidative dimerization mechanism which yields hordatines from hydroxycinnamoylagmatines is not known. It was indicated that the process could be achieved in the presence of hydrogen peroxide and a horseradish peroxidase, as referenced in [PMID 12582168].

Reaction steps:
1. (E)-4-coumaroyl-CoA + agmatine => H+ + coenzyme A + 4-coumaroylagmatine (EC 2.3.1.64; AGMATINE-N4-COUMAROYLTRANSFERASE-RXN)
   enzyme: agmatine coumaroyltransferase [Hordeum vulgare], encoded by ACT; activated by 3-mercapto-1,2-propanediol, 2-sulfanylethan-1-ol; inhibited by zinc sulfate, manganese chloride, L-dithiothreitol, copper sulfate
2. 4-coumaroylagmatine + hydrogen peroxide => hordatine A + H2O (RXN-11292)
   no enzyme is linked to this step in the database

Genes (1): ACT
